6-hydroxycyclohex-1-ene-1-carbonyl-CoA:NAD+ 6-oxidoreductase
KEGG reaction R05581

[Equation]
6-Hydroxycyclohex-1-ene-1-carbonyl-CoA + NAD+ <=> 6-Oxocyclohex-1-ene-1-carbonyl-CoA + NADH + H+

[Compounds]
NAD+ (C00003, C21H28N7O14P2)
NADH (C00004, C21H29N7O14P2)
H+ (C00080, H)
6-Hydroxycyclohex-1-ene-1-carbonyl-CoA (C06749, C28H44N7O18P3S)
6-Oxocyclohex-1-ene-1-carbonyl-CoA (C09821, C28H42N7O18P3S)

[Substrate-product pairs]
NAD+ / NADH (RC00001)
6-Hydroxycyclohex-1-ene-1-carbonyl-CoA / 6-Oxocyclohex-1-ene-1-carbonyl-CoA (RC00850)

[Pathways]
Benzoate degradation (map00362)
Metabolic pathways (map01100)
Microbial metabolism in diverse environments (map01120)
Degradation of aromatic compounds (map01220)

[Modules]
Benzoyl-CoA degradation, benzoyl-CoA => 3-hydroxypimeloyl-CoA (M00541)

[Enzymes]
6-hydroxycyclohex-1-ene-1-carbonyl-CoA dehydrogenase (EC 1.1.1.368)

[Orthologs]
6-hydroxycyclohex-1-ene-1-carbonyl-CoA dehydrogenase (had, K07538)

[Cross-references]
RHEA: 18268
